Organism: Homo sapiens

Regulation collected from pathway and interaction resources:
CDK4 (Cyclin-dependent kinase 4) activates [this gene product] [HPRD, PhosphoSite, REACH, SIGNOR, iPTMnet, phosphoELM; PMID 20951943]
E2F4 (Transcription factor E2F4) regulates transcription of [this gene product] [HTRIdb; PMID 17531812]
FOXP3 (Forkhead box protein P3) regulates transcription of [this gene product] [HTRIdb; PMID 20554955]
hsa-miR-27a targets the mRNA of [this gene product] [miRTarBase; PMID 21558443]
Phosphorylation at Thr5 by CDK4 [HPRD, PhosphoSite, REACH, phosphoELM; PMID 20951943]
Phosphorylation at Ser264 by CDK4 [PhosphoSite]
Phosphorylation at Ser306 by CDK4 [PhosphoSite]
Binding partners, no direction known: CTDP1 [HPRD, SPIKE; PMID 12560496, 15670829]; PRMT5 [BioGRID, DIP, HINT, HPRD, IntAct, Lit-BM-17; PMID 25927346, 26763441, 29518110, 34326253, 23071334, 11756452, 12972618, 18404153, 20951943, 23892143, 25915199, 26912361, 26985292, 30034588, 31312404, 32944135, 33624332, 33755451, 33755465, 34342224, 34358446, 34737197, 35041419, 35594650, 35926325, 36192627, 36545438, 37562960, 38595098, 22365833, 21316606, 22169276]; SNRPB [HINT, HPRD; PMID 11756452, 33961781, 35271311]; SNRPD3 [HINT, HPRD; PMID 11756452, 33961781]; YWHAB [DOMINO, HPRD, SPIKE; PMID 15324660]; YWHAQ [DOMINO, HPRD, SPIKE; PMID 15324660]; YWHAZ [DOMINO, SPIKE; PMID 15324660]

Intercellular roles and location: intracellular

Target: WDR77
Identifier: Q9BQA1
Protein name: Methylosome protein WDR77